Organism: Chloroherpeton thalassium ATCC 35110
Source: RegPrecise 3
Regulator type: RNA regulatory element
Size: 1 genes in 1 operons
Method: comparative genomics reconstruction; positions are relative to the first gene's start codon

Regulated operons:
Operon moaA
  Element: GAAATAAATACTTCT... at -109 (score 57.1)
  moaA (Ctha_0875): Molybdenum cofactor biosynthesis protein MoaA

Regulon: MOCO_RNA_motif regulon
Biological process: Molybdopterin biosynthesis; Molybdenum homeostasis
Effector: Molybdenum
Regulator family: RF01055
Regulog: MOCO_RNA_motif - Chlorobiales
